5 reactions in ModelSEED biochemistry, ordered through shared intermediates.

1. unnamed reaction (rxn43947): NADP + CPD-19944 <=> NADPH + H+ + CPD-19943
2. unnamed reaction (rxn45171): H2O + CPD-19944 <=> Phosphate + A-factor-type-lactones
3. unnamed reaction (rxn45609): Glycerone-phosphate + 3-Oxoacyl-[acyl-carrier protein] <=> ACP + CPD-19941
4. unnamed reaction (rxn41664): CPD-19941 <=> H2O + CPD-19943
5. unnamed reaction (rxn47437): NADP + IM-2-type-lactones <=> NADPH + H+ + A-factor-type-lactones

The MetaCyc pathway above is IM-2 type γ-butyrolactones biosynthesis.
Classes: γ-butyrolactone biosynthesis; Hormone Biosynthesis